Glycerol degradation via glycerol kinase pathway in Xylella fastidiosa (strain M12)

Class: Polyol metabolism

Sub-pathway: sn-glycerol 3-phosphate from glycerol
Step 1 of 1: Glycerol kinase, gene glpK (Xfasm12_1461), UniProt B0U3F2, EC 2.7.1.30
  glycerol + ATP = sn-glycerol 3-phosphate + ADP + H(+) [RHEA:21644]
  Regulation: Inhibited by fructose 1,6-bisphosphate (FBP).
  Evidence for the pathway: by sequence model
